Protein: AFG3L2 (AFG3 like matrix AAA peptidase subunit 2)
Species: Homo sapiens
Database: PhosphoSitePlus regulatory sites
Protein type: Cell development/differentiation; Chaperone; EC 3.4.24.-; Membrane protein, integral; Membrane protein, multi-pass; Mitochondrial; Protease
UniProt: Q9Y4W6

Modified sites with a known effect (1):
- Y179 phosphorylation: WKDFVNNyLSKGVVD | domain FtsH_ext | function: protein processing | note: prevents SPG7 processing, regulates mitochondrial bioenergetics and mROS production | PMID 24767997
